Pathway: L-leucine biosynthesis
Organism: Francisella philomiragia subsp. philomiragia (strain ATCC 25017 / CCUG 19701 / FSC 153 / O#319-036)

Class: Amino-acid biosynthesis

Sub-pathway: L-leucine from 3-methyl-2-oxobutanoate
Step 2 of 4: 3-isopropylmalate dehydratase small subunit, gene leuD (Fphi_0771), UniProt B0TW84, EC 4.2.1.33
  (2R,3S)-3-isopropylmalate = (2S)-2-isopropylmalate [RHEA:32287]
  Evidence for the pathway: by sequence model
